MTTP (microsomal triglyceride transfer protein)
Signalling relations curated in SPIKE. Organism: Homo sapiens.

- Upstream: HNF4A regulates (effect not stated) MTTP by transcription regulation [Hagan 1994, PMID 7961826]
- Interacts with: NKX2-1 [PMID 17474147]; EFS [PMID 17474147]; ARHGEF11 [PMID 17474147]; DENND2B [PMID 9632734]; FLNA [PMID 17474147]; PIK3R1 [PMID 17474147]; HNRNPR [PMID 17474147]; PLCG1 [PMID 17474147]; DLX4 [PMID 17474147]; BAZ2A [PMID 17474147]; DDX41 [PMID 17474147]; NELFB [PMID 17474147]; DNM3 [PMID 17474147]; SELENON [PMID 17474147]; RTN4 [PMID 17474147]; TRIM39 [PMID 17474147]; LRBA [PMID 17474147]; CKAP5 [PMID 17474147]; BRCA2 [PMID 17474147]; PRX [PMID 17474147]; PDIA2 [PMID 17474147]; UHMK1 [PMID 17474147]; WNK2 [PMID 17474147]; CDC27 [PMID 17474147]; KMT2B [PMID 17474147]
- Interacts with: DKKL1 [PMID 17474147]; LTBP2 [PMID 17474147]; MAP4K1 [PMID 17474147]; MIA2 [PMID 17474147]; AHSG [PMID 17474147]; CUL7 [PMID 17474147]; GABBR1 [PMID 17474147]; NEK8 [PMID 17474147]; CDKL5 [PMID 17474147]; SORBS1 (IP) [PMID 11374898]; TGOLN2 [PMID 17474147]; PAX3 [PMID 17474147]; OSBPL5 [PMID 17474147]; OGN [PMID 17474147]; ABI1 [PMID 9593709]; SUV39H2 [PMID 17474147]; PARD3 [PMID 17474147]; GRB2 [PMID 17474147]; PCDHA7 [PMID 17474147]; DOCK3 [PMID 17474147]; NCK1 [PMID 17474147]; FOXF2 [PMID 17474147]; DLGAP4 [PMID 17474147]; TULP4 [PMID 17474147]; VPREB1 [PMID 17474147]
- Interacts with: BMP8B [PMID 17474147]; VPS13A [PMID 17474147]; RIMS1 [PMID 17474147]; DLGAP1 [PMID 17474147]; ASAP1 [PMID 17474147]; POLD1 [PMID 17474147]; PPP3CA [PMID 17474147]; DAP3 [PMID 17474147]; NCKAP5 [PMID 17474147]; HCN2 [PMID 17474147]; DNASE1L2 [PMID 17474147]; GTF2IRD1 [PMID 17474147]; RASGRF2 [PMID 17474147]; AKAP6 [PMID 17474147]; SEMA7A [PMID 17474147]; NCOA1 [PMID 17474147]; EPS15 [PMID 17474147]; RGS20 [PMID 17474147]; CNTNAP1 [PMID 17474147]; GSTZ1 [PMID 17474147]; HOXC8 [PMID 17474147]; ERBIN [PMID 17474147]; NCKIPSD [PMID 17474147]; DLGAP2 [PMID 17474147]; AIRE [PMID 17474147]
- Interacts with: SHANK3 [PMID 17474147]; TSKS [PMID 17474147]; ACAP1 [PMID 17474147]; GSX2 [PMID 17474147]; DUSP15 [PMID 17474147]; RTL8C [PMID 17474147]; NFASC [PMID 17474147]; DNM1 [PMID 17474147]; AHSA1 [PMID 17474147]; NBEA [PMID 17474147]; DNM2 [PMID 17474147]; SYNJ2 [PMID 17474147]; PRICKLE3 [PMID 17474147]; GAD1 [PMID 17474147]; NPHP3 [PMID 17474147]; MED14 [PMID 17474147]; EPB41L3 [PMID 17474147]; SLK [PMID 17474147]; NPVF [PMID 17474147]; CSMD2 [PMID 17474147]; SCARF2 [PMID 17474147]; SNX17 [PMID 17474147]; FAM110A [PMID 17474147]; SLC25A15 [PMID 17474147]; SF3B4 [PMID 17474147]
- Interacts with: FYB1 [PMID 17474147]; FLNC [PMID 17474147]; SLC24A1 [PMID 17474147]; CELSR3 [PMID 17474147]; NFS1 [PMID 17474147]; EFNA5 [PMID 17474147]; SLC22A3 [PMID 17474147]